EC 2.1.1.311: 25S rRNA (cytosine2278-C5)-methyltransferase (BRENDA)
Reaction: S-adenosyl-L-methionine + cytosine2278 in 25S rRNA = S-adenosyl-L-homocysteine + 5-methylcytosine2278 in 25S rRNA
Class: Transferases > Transferring one-carbon groups > Methyltransferases
Synonyms: RCM1, ribosomal RNA cytosine methyltransferase 1, YNL022C

Protein in Saccharomyces cerevisiae: RCM1 (P53972) [Schosserer 2015, Sharma 2013, Gigova 2014]
Natural substrates and products in Saccharomyces cerevisiae: S-adenosyl-L-methionine + cytosine2278 in 25S rRNA -> S-adenosyl-L-homocysteine + 5-methylcytosine2278 in 25S rRNA (Rcm1 is necessary and sufficient for the formation of a large C2278-methylated subpopulation of ribosomes, both under normal and oxidative stress conditions) [Schosserer 2015]; S-adenosyl-L-methionine + cytosine2278 in 25S rRNA -> S-adenosyl-L-homocysteine + 5-methylcytosine2278 in 25S rRNA (the enzyme is responsible for the methylation at cytosine2278 of the 25S ribosomal RNA) [Sharma 2013]; S-adenosyl-L-methionine + cytosine2278 in 25S rRNA -> S-adenosyl-L-homocysteine + 5-methylcytosine2278 in 25S rRNA (the methylated residues m5C2278 stabilizes the structure of 25S rRNA and consequently the association of ribosomal proteins with the large ribosomal subunit) [Gigova 2014]
Substrates and products in Saccharomyces cerevisiae: S-adenosyl-L-methionine + cytosine2278 in 25S rRNA -> S-adenosyl-L-homocysteine + 5-methylcytosine2278 in 25S rRNA (the enzyme is specific for cytosine2278 of the 25S ribosomal RNA. The numbering corresponds to the enzyme from the yeast Saccharomyces cerevisiae) [Schosserer 2015, Sharma 2013]; S-adenosyl-L-methionine + cytosine2278 in 25S rRNA -> S-adenosyl-L-homocysteine + 5-methylcytosine2278 in 25S rRNA [Gigova 2014]
Function in Saccharomyces cerevisiae: malfunction (loss of Rcm1 alters the structural conformation of the ribosome in close proximity to C2278, as well as translational fidelity, and favours recruitment of a distinct subset of oxidative stress-responsive mRNAs into polysomes) [Schosserer 2015]; malfunction (deletion of Rcm1 specifically abolishes the methylation of m5C 2278 in the 25S rRNA. The loss of m5C2278 results in anisomycin hypersensitivity. The deletion of rcm1 does not result in any significant growth defect at 30 and 37°C. Deletion of rcm1 does not disturb the 60S stoichiometry and polysome assembly) [Sharma 2013]; physiological function (the methylated residues m5C2278 stabilizes the structure of 25S rRNA and consequently the association of ribosomal proteins with the large ribosomal subunit) [Gigova 2014]
Expression in Saccharomyces cerevisiae: down-regulated (downregulated in chronologically aged yeast cells) [Schosserer 2015]
Names used in Saccharomyces cerevisiae: RCM1 [Schosserer 2015, Sharma 2013, Gigova 2014]; ribosomal RNA cytosine methyltransferase 1 [Gigova 2014]; YNL022C (locus name) [Gigova 2014]

Protein in Saccharomyces cerevisiae ATCC 204508: RCM1 (P53972) [Schosserer 2015, Sharma 2013, Gigova 2014]
Natural substrates and products in Saccharomyces cerevisiae ATCC 204508: S-adenosyl-L-methionine + cytosine2278 in 25S rRNA -> S-adenosyl-L-homocysteine + 5-methylcytosine2278 in 25S rRNA (Rcm1 is necessary and sufficient for the formation of a large C2278-methylated subpopulation of ribosomes, both under normal and oxidative stress conditions) [Schosserer 2015]; S-adenosyl-L-methionine + cytosine2278 in 25S rRNA -> S-adenosyl-L-homocysteine + 5-methylcytosine2278 in 25S rRNA (the enzyme is responsible for the methylation at cytosine2278 of the 25S ribosomal RNA) [Sharma 2013]; S-adenosyl-L-methionine + cytosine2278 in 25S rRNA -> S-adenosyl-L-homocysteine + 5-methylcytosine2278 in 25S rRNA (the methylated residues m5C2278 stabilizes the structure of 25S rRNA and consequently the association of ribosomal proteins with the large ribosomal subunit) [Gigova 2014]
Substrates and products in Saccharomyces cerevisiae ATCC 204508: S-adenosyl-L-methionine + cytosine2278 in 25S rRNA -> S-adenosyl-L-homocysteine + 5-methylcytosine2278 in 25S rRNA (the enzyme is specific for cytosine2278 of the 25S ribosomal RNA. The numbering corresponds to the enzyme from the yeast Saccharomyces cerevisiae) [Schosserer 2015, Sharma 2013]; S-adenosyl-L-methionine + cytosine2278 in 25S rRNA -> S-adenosyl-L-homocysteine + 5-methylcytosine2278 in 25S rRNA [Gigova 2014]

References:
[Schosserer 2015] Schosserer, M.; Minois, N.; Angerer, T.B.; Amring, M.; Dellago, H.; Harreither, E.; Calle-Perez, A.; Pircher, A.; Gerstl, M.P.; Pfeifenberger, S.; Brandl, C.; Sonntagbauer, M.; Kriegner, A.; Linder, A.; Weinhaeusel, A.; Mohr, T.; Steiger, M.; Mattanovich, D.; Rinnerthaler, M.; Karl, T.; Sharma, S. Methylation of ribosomal RNA by NSUN5 is a conserved mechanism modulating organismal lifespan (2015), Nat. Commun., 6, 6158.
[Sharma 2013] Sharma, S.; Yang, J.; Watzinger, P.; Koetter, P.; Entian, K.D. Yeast Nop2 and Rcm1 methylate C2870 and C2278 of the 25S rRNA, respectively (2013), Nucleic Acids Res., 41, 9062-9076.
[Gigova 2014] Gigova, A.; Duggimpudi, S.; Pollex, T.; Schaefer, M.; Kos, M. A cluster of methylations in the domain IV of 25S rRNA is required for ribosome stability (2014), RNA, 20, 1632-1644.